Pathway figure: Immune activation induced by Beta-glucans
Paper: The effects of β-glucan on human immune and cancer cells. Godfrey Chi-Fung Chan, et al. J Hematol Oncol. 2009;2:25-25. PMC2704234, Figure 3
Candidate Homo sapiens genes, from OCR of the figure and alias matching: TLR2, TLR6, TLR4, SYK, MYD88, TRAF6, CARD9

Caption: Immune activation induced by β-glucans. β-glucans can act on a variety of membrane receptors found on the immune cells. It may act singly or in combine with other ligands. Various signaling pathway are activated and their respective simplified downstream signaling molecules are shown. The reactors cells include monocytes, macrophages, dendritic cells, natural killer cells and neutrophils. Their corresponding surface receptors are listed. The immunomodulatory functions induced by β-glucans involve both innate and adaptive immune response. β-glucans also enhance opsonic and non-opsonic phagocytosis and trigger a cascade of cytokines release, such as tumor necrosis factor(TNF)-α and various types of interleukins (ILs).
